FNIP2 (Homo sapiens): relations recorded in Comparative Toxicogenomics Database
Pathway Commons computed the links between genes from records about chemicals. Many just mean that two genes share a chemical or a treatment in the cited papers.

FNIP2 has its expression controlled by NOG [PMID 27188386].
FNIP2 is affected by 17beta-estradiol [PMID 21185374, 31614463, 35192832]; 2,2',4,4'-Tetrabromodiphenyl ether [PMID 23146750, 31675489]; 2,3,7,8-tetrachlorodibenzodioxine [PMID 20106945, 21632981]; 2,4,6-tribromophenol [PMID 31675489]; 2,4-dibromophenyl 2,4,6-tribromophenyl ether [PMID 31675489]; 3,3',5,5'-tetrabromobisphenol A [PMID 31675489]; 4,4'-sulfonyldiphenol [PMID 31601247]; Arsenic Trioxide [PMID 27829220]; FR900359 [PMID 37730182]; Lactic Acid [PMID 30851411]; N(alpha)-methyl-L-tryptophan [PMID 31054353]; aflatoxin B1 [PMID 27153756]; all-trans-retinoic acid [PMID 21934132, 23724009, 33167477]; benzo[a]pyrene [PMID 20106945, 21632981, 27901495]; caffeine [PMID 35688186]; carbamazepine [PMID 25979313]; cyclosporin A [PMID 20106945, 25562108, 27989131]; decabromodiphenyl ether [PMID 31675489]; dorsomorphin [PMID 27188386]; doxorubicin [PMID 29803840]; ethyl methanesulfonate [PMID 23649840]; formaldehyde [PMID 20655997, 23649840]; fulvestrant [PMID 31601247]; methyl methanesulfonate [PMID 23649840]; potassium chromate [PMID 22714537].
FNIP2 is affected by quercetin [PMID 21632981]; quinolin-8-ol [PMID 21632981]; sunitinib [PMID 31533062]; trichostatin A [PMID 24935251, 26272509, 27188386]; triclosan [PMID 30510588]; urethane [PMID 28818685]; valproic acid [PMID 23179753, 24383497, 26272509, 27188386].